RPN4 regulon (part 3 of 5)
Saccharomyces cerevisiae S288c, YEASTRACT+

Systematic name: YDL020C
Product: stress-regulated transcription factor RPN4
Targets: 6216 genes: 267 with DNA binding evidence, 6208 with expression evidence, 259 with both
Sign: positive means that the factor raises the gene's expression

YOL159C-A, HXT11, HPF1, ZPS1, GRE2, YOL150C, DCP1, SPT20, RIB4, RTC1, YOL134C, HRT1, ALR1, VPS68, MDH2, TRM13, SMF1, RPL18A, YOL118C, MSN1, MSB4, ZEO1, INO4, YOL107W, YOL106W,
WSC3, NDJ1, ITR2, YOL099C, SDD3, HMI1, RFC4, MSH2, HAL9, MPD2, MHF1, PHM7, ATG19, BRX1, MDM20, DSC2, NUF2, INP54, MET22, CRT10, APM4, PRS5, GPD2, PSH1, AIM39,
DDR2, SPE2, RRT8, LDS2, RPP2A, YOL037C, YOL035C, MSE1, OPI10, YOL029C, YAP7, MDM38, MIM1, YOL024W, TAT2, ESC8, CMK2, YOL014W, PLB3, MDM12, YSP3, DNL4, SGT2, SLG1, YOR008W-B,
TIR4, TIR2, YOR012W, YOR015W, ROD1, YOR019W, SFM1, CIN5, DFG16, CRS5, CYC2, HIR2, IRC23, DBP5, STD1, RSB1, TMC1, YOR053W, YOR055W, NOB1, SGT1, ASE1, CKA2, RPL3, YNG1,
ALG8, VPS5, VAM10, NRT1, YOR072W, SGO1, UFE1, SKI7, ATX2, DIA2, TGL5, WHI5, LPX1, OST3, TCB1, YVC1, TMA46, RPS7A, YOR097C, NUP1, RAS1, YOR102W, OST2, YOR105W, LEU9,
INP53, YOR111W, CIM1, RTC5, YOR121C, PFY1, LEO1, IAH1, RGA1, ADE2, BAG7, YOR139C, ARP8, LSC1, YOR146W, MDM32, MRPL23, RPB2, ATG40, SLP1, PUP1, SME1, MTR10, YRR1, SWT1,
LCB4, DCS2, HEM15, MPC54, GAC1, DCI1, LAS17, GSP2, TUF1, IES4, THI72, SLK19, MCA1, YOR199W, YOR200W, MRM1, HIS3, RET1, PTP2, STE4, SAS5, SPR2, AIM41, RUD3, STE13,
RCN2, ODC2, DSC3, RPB8, ISU2, HER1, WTM2, WTM1, MKK1, IRC13, DFR1, HES1, YOR238W, ABP140, ESA1, ENV9, SRL1, YOR248W, CLP1, TRE2, CDC31, RPN8, GPN2, RIM20, YOR277C,
FSH3, PLP2, YOR283W, HUA2, RRP36, SNF2, YPK9, UAF30, YOR296W, MUM3, MBF1, RAX1, RRG7, MCH5, YOR309C, SPS4, PMT3, YOR325W, SNC2, PDR10, SCD5, YOR331C, YOR333C, YOR338W, RPA190,
YOR342C, TYE7, REV1, PYK2, MEK1, TFB6, SOG2, GDS1, CIR2, PDE2, PRE10, PIP2, YOR364W, YOR366W, SCP1, RAD17, RPS12, MRS6, GPB1, NDD1, ALD4, AMF1, YOR379C, RDR1, FIT2,
FIT3, FEX1, YOR392W, YRF1-7, YPL278C, YPL277C, SAM4, MDL2, KAR9, ACM1, DIP5, YPL264C, KEL3, THI21, YPL257W, YAH1, ATG41, RPL36B, RBD2, SRP68, HSP82, SUI3, NSL1, USV1, YPL229W,
ALG5, GRE1, FLC1, YPL216W, CBP3, THI6, PUS1, PGC1, YPL205C, TPK2, ETL1, YPL197C, OXR1, GUP2, POS5, UIP4, YPL185W, TCO89, CBC2, SPT14, COX10, OYE3, DAP1, ATG29, BEM4,
PET20, TGS1, PEP4, RAD53, RRD2, PRP46, ATG5, POC4, YPL142C, MKK2, UME1, SPP1, GIP3, TAF14, HHO1, SPC29, TFB2, MEI5, MRP51, BEM3, YPL113C, PEX25, SYH1, MSD1, ELP4,
ATG21, MSY1, SSU1, GLR1, RLM1, YPL088W, YDC1, GCR1, YTA6, UBP16, YPL071C, BTS1, TIM50, MFM1, PDR12, LEE1, KTR6, ARL3, CAM1, SGF11, ISM1, YPL039W, MET31, YFS1, SVL3,
TRM44, SUV3, YPL025C, RMI1, ECM23, ULP1, IRC15, RET3, RQC2, AEP3, ULA1, SNF8, CIT3, YPR003C, REC8, YPR015C, DSS4, EAF3, YME1, YPR027C, YOP1, CSR2, VMA13, ERV2, TIP41,
RPL43A, MCM16, TAH18, ATG11, NHP6A, SMK1, SEC8, YPR059C, JID1, YPR063C, ROX1, MED1, LTP1, TKL1, OPY2, YPR077C, MDM36, YPR084W, ASA1, VPS69, SRP54, YPR092W, ASR1, MRPL51, YTH1,
MRD1, ALE2, RGC1, RRG8, HOB2, CLB5, YPR127W, ANT1, RPS23B, TOM5, MSS18, YPR136C, MEP3, TAZ1, KAR3, YPR142C, ASN1, YPR146C, YPR147C, SUE1, URN1, MAY24, PIN3, KRE6, GPH1,
MMS1, MRP2, MET16, NUT2, BSP1, YPR172W, CSA1, DPB2, PRP4, HDA3, DPM1, GDB1, ATG13, PZF1, SKI3, YPR196W, YPR197C, ARR2, YPR203W, Q0010, Q0017, ATP6, Q0092, BI2, Q0143,
SCEI, Q0255, GDH3, BDH1, GPB2, PEX22, ACS1, OAF1, AIM2, BOL3, CYC3, CDC19, MTW1, FUN19, POP5, PRP45, SNC1, MYO4, SAW1, DRS2, PMT2, FUN26, CCR4, ATS1, FUN30,
PSK1, NTG1, DEP1, CYS3, SPO7, SSA1, VPS8, TFC3, RFA1, KIN3, PAU7, UIP3, YAR030C, PRM9, YAT1, FLO1, YAR061W, YAR062W, YAR068W, YAR069C, PAU9, YBL108W, MIX23, SRO77, PKC1,
SFT2, ECM21, ATP1, BRN1, YBL096C, YBL094C, ROX3, MRP21, HOI1, CDC27, NUP170, ILS1, SSA3, YBL071C, AST1, PRS4, UBP13, SEF1, KIP1, SHP1, TOD6, YBL053W, EDE1, COR1, ECM13,
FUI1, PRE7, POL12, STU1, RIB1, PET9, LSM2, RRN10, NCL1, PIM1, HAP3, FUS3, ACH1, RRN6, SCT1, LAA2, LDB7, UGA2, DSF2, FLR1, HHF1, GRX7, CPP1, POA1, CHS3,
ETR1, YPK3, CDS1, RKM3, RPL4A, EDS1, HMT1, CSG2, SCO1, CHS2, ATP3, FIG1, CST26, TCM62, GIP1, REG2, RFS1, AKL1, TIP1, BAP2, ALG14, RDH54, PFF1, SLM4, RPG1,
SEC18, UBC4, TEC1, YBR085C-A, IST2, RFC5, POL30, TOK1, GWT1, DPB11, SIP4, ARG3, YJL086C, EXO70, TAX4, APQ13, SMC3, ARG2, YJL070C, YJL068C, YJL067W, MPM1, MRPL8, COA3, LAS21,
LOG1, TIM54, PEP8, YJL052C-A, MTR4, CHM7, GYP6, MHP1, NSP1, SNX4, TAD2, KAR2, HCA4, YJL032W, VPS53, NFT1, YLL017W, SDC25, YPL276W, FDH2, YAR009C, YCL019W, YCL074W, YCL075W, YDR034C-D,
YDR098C-B, YDR210C-C, YDR210W-A, YDR316W-B, YDR316W-A, YDR365W-B, YDR365W-A, LYS20, IMP21, YEL076C-A, YER138C, YFL002W-A, YGR161C-D, YGR038C-A, YGR027W-A, YJR028W, YJR026W, YLR157C-B, LYS21, HSK3, YLR157C-A, YLR227W-B, YLR410W-A, YML045W, ERI1,
YML039W, YML040W, YNL284C-A, HXT12, YPL257W-A, YPL257W-B, YPR158C-D, YPR137C-B, YPR158C-C, YPR158W-A, YBL005W-A, YBL101W-B, YDR261C-D, YGR161W-A, YHR214C-C, YJR029W, YML045W-A, YMR050C, YNL054W-B, YOR192C-B, YPR158W-B, YCL022C, YKR035C, YLL047W, YLL044W,
YLR154W-A

Microarray analysis - WT vs TF Deletion (indirect evidence; Salin 2008, PMID 18627600). Strain BY4742. Condition: Grown in YPD medium at 30 ºC to and A600 of 0.5. Sodium selenite (1 mM) treatment for 80 min. Transcription factor gene deletion. Genes negatively regulated (1428):
PAU8, YAL066W, TDA8, TIM12, MMS4, FES1, YBR103C-A, SND3, AIM3, ALG1, CYC8, RAD16, PTC4, SHE3, AGP2, HSL7, YBR134W, BMT2, MAK5, SUP45, ADH5, RTC2, YSW1, TBS1, ICS2,
UBS1, NPL4, UMP1, ECM31, SMP1, MBA1, PCH2, NTC20, RIM2, KTR4, LDH1, KTR3, ERV15, MET8, SDS24, YBR224W, YBR225W, SWC5, PBP2, ERT1, VVS1, GPX2, ISW1, ENP1, HIS7,
DUT1, SRB6, TRS20, MTC4, RCF3, RIB5, TAE1, SLM6, EFM2, HSM3, CHK1, YBR277C, DPB3, APM3, BSD2, PHO89, YBR300C, PAU24, VBA3, YCL065W, FYV5, MIC10, PRD1, PBN1, YCL042W,
LSB5, STE50, HBN1, FRM2, YCL023C, ILV6, CWH36, RER1, YCL001W-B, YCP4, RVS161, ADP1, YCR018C-A, HSP30, SYP1, SNT1, YCR038W-A, MATALPHA1, PER1, TVS1, RAD18, FUB1, PAT1, TRX3, YCR085W,
YCR090C, HMRA2, YCR097W-A, GIT1, YCR099C, EMA35, PAU3, YDL247W-A, AAD4, ADY3, YPD1, GYP7, SSB1, YDL221W, RRI1, NOP6, CWC2, GLE1, YDL199C, GGC1, SNF3, ARF1, PPH22, DLD2, UGA3,
SFA1, CDC36, YDL162C, CMR1, CLB3, NOP14, CRD1, BPL1, SRF1, HNT1, YDL124W, NUP84, TMA17, PMT1, YDL094C, PMT5, SRP14, LUC7, YDL085C-A, RPP1A, AHK1, RAD59, USO1, PSA1, SIT4,
MRP10, FAD1, PRP11, PUS9, ARP2, MRX9, RTK1, DIA3, YDL023C, GPD1, RPN4, OSH2, SLX5, GRX6, ATP16, RMD1, RCR2, SNQ2, RPL4B, GCV1, PST2, YDR034C-A, CPP3, NRG1, BAP3,
HEM12, DBF4, CDC34, PST1, YOS9, TGL2, YDR061W, AIM7, RPS13, DOS2, TPS2, SHU2, YDR102C, SPO71, TRS85, FOB1, VBA4, TRM1, KIN1, FIN1, YDR131C, CCW22, RGP1, SAN1, TAF12,
SAC3, CDC37, HSP42, ARG82, UBC1, PLP1, SND1, HST4, REF2, YDR199W, MSC2, CPP2, ADR1, SPR28, YDR220C, COX20, PRP42, SNU56, PAM1, RMD5, CTA1, RKM4, HSP78, AKR1, RRP45,
GCN2, INM2, RTT103, DPL1, HDA2, MHR1, SUR2, CPR5, HNT2, PMT7, TFB1, IPK1, MCM21, TIM11, PEX3, RQC1, MRPS28, YDR338C, YDR341C, HXT7, HXT3, SVF1, MRP1, YPQ2, TRR1,
TRP4, CNL1, GGA1, YPR1, FRQ1, ATP17, LSM6, RGA2, SDH6, CIN10, RVS167, UBA2, SHE9, SXM1, DIT1, PDR15, DFM1, YDR413C, ERD1, ARO80, RPN9, GPI17, PPM1, SSN2, UTP6,
RPS18A, PPN1, NHX1, YDR467C, TRS31, YDR476C, PEX29, VPS60, RIB3, MZM1, PLM2, GIN4, SDH7, GRX2, RBA50, APA2, CAB1, HSP31, YRF1-1, YEL077C, YEL073C, DLD3, HXT13, CAN1, NPR2,
SOM1, PCM1, MAK10, FRD1, GLY1, YEL045C, UTR4, RAD23, MCM3, SPF1, YEL028W, PXP1, MIT1, YEA4, IRC22, FMP52, PRP22, FAA2, GPA2, PRO3, YAT2, ZRG8, ARB1, ERG28, MEI4,
SPO73, SAP1, PIC2, HIS1, HMF1, RGI1, RNR1, ALD5, YER079W, DOT6, RAD51, GLE2, GLO3, GLC7, YER138W-A, PEA2, YER158C, SPT2, RAD4, PAB1, RAD24, TMT1, YER186C, YER189W, YRF1-2,
YFL068W, YFL067W, YFL063W, COS4, DAK2, YFL051C, ALR2, FET5, YPT1, TUB2, RIM15, CAF16, GYP8, BUD27, GAT1, LPD1, SMX2, MDJ1, HSP12, VTC2, NIC96, GSY1, IGD1, YFR018C, CSS2,
SMC2, RSC8, SAP155, KEG1, KGD4, HXK1, YFR057W, PAU11, YGL260W, RMR1, ANK1, MTO1, YGL230C, SHE10, VRG4, NIF3, CLG1, SIP2, KEX1, MDS3, COX4, TPN1, STR3, ATG1, YGL177W,
ROK1, CUP2, YIP5, RCK1, LYS5, FLC3, MRM2, YGL132W, CEG1, CWC23, SCS3, RPS2, COQ8, YGL118C, ARO5, YGL114W, VPS73, LSG1, USE1, SRM1, VPS45, PAN2, SPC105, NBP35, MF(ALPHA)2,
LCL3, MIY3, YGL069C, MRH4, PUS2, PYC1, PRM8, RPT6, ALG13, DST1, YGL042C, YGL039W, PNC1, VIR1, HOP2, YGL024W, STT3, PUF4, SCL1, PMA1, PMC1, COG7, PEX31, TFG2, PRP18,
STF2, NMA2, YGR011W, MCY1, SNU71, YGR016W, UGA1, MTL1, THG1, YGR026W, RPS25A, IMO32, CAX4, KSS1, NQM1, TFC4, MCO32, YGR054W, COX18, SPT4, YGR067C, ROM1, YGR073C, PRP38, TWF1,
RPL11B, PDC6, CTT1, TPC1, ESP1, MDR1, SRB5, VMA21, VOA1, YGR111W, SHY1, DAM1, YGR115C, MEP1, YGR126W, FHN1, PRE9, ECL1, CLC1, RBG2, OKP1, RNR4, QCR9, UBR1, TYS1,
TFG1, BUB1, YGR190C, HIP1, TDH3, PDX1, XKS1, SNG1, TOS2, HSV2, AMA1, NAS6, SPG1, MPC3, LSC2, SOL4, MGA1, MTM1, TNA1, HUA1, SLH1, EFG1, TAF1, BGL2, UPA1,
IMA1, YGR290W, MAL12, COS6, PAU13, PXP3, MUP3, SBP1, WSC4, AIM17, ETP1, YHL005C, HSE1, OSH7, SOD2, DIA4, ARG4, RPS27B, ECM12, RPN1, YHI9, SLT2, YHR033W, PUT2, MSC7,
FSH1, YHR049C-A, CUP1-1, CPR2, SSZ1, RRP3, HTD2, DYS1, QNS1, PPE1, PTC7, SAE3, STE12, NAM8, RTC3, AHT1, HXT1, YHR095W, PAL2, BIG1, SBE22, GRE3, YPT35, YHR112C, YHR130C,
IGO2, SPL2, YHR138C, YHR139C-A, YHR140W, SPO12, REC104, KEL1, TDA11, PRP8, MTG2, ROF1, IKI1, PTH1, AIM46, RPN10, SCH9, YHR218W, VTH1, IMA3, CSS1, NIT1, VPR1, ESL1, SSL2,
CCT2, YIL141W, OM45, RPL16A, RRT14, STH1, AYR1, QDR2, SDP1, PFK26, FYV10, LYS12, YIL092W, AVT7, YIL086C, RPN2, FIS1, EFM4, YIL059C, VHR1, CAP2, SSM4, ATG45, RPB3, VID28,
TIR3, CFD1, YIL001W, MPH1, IST3, PRI1, MSL1, YIR016W, MET28, YIR020W-A, MND2, DCG1, NRE1, IRC24, GTT1, YIR040C, YJL225C, CDC6, ATG27, RFA3, ASG7, ERG20, TPK1, YJL163C, SSY5,
YJL150W, ROQ1, TIM17, IRC9, YJL132W, PBS2, SPT10, NCA3, ASF1, MDV1, PAM16, GSH1, LSB6, RNR2, TPH3, YJL012C-A, CCT8, PRE3, SAG1, MHO1, TDH2, GPI14, ILV3, REC107, BNA1,
RBH2, MLO127, URB2, NUP85, VPS55, PTK2, CBF1, NTA1, CCT5, RFC2, YJR079W, ACF4, YJR084W, GRR1, JSN1, BUD4, AIM25, LIH1, YMR1, NNF1, YJR114W, ATP2, VPS70, NMD5, MET5,
FRE2, SRY1, URA1, TRP3, UBA1, STE6, MST1, CNB1, HYM1, PXA2, LOT5, YKL177W, MRPL38, KKQ8, TPK3, YKL165C-A, MCD4, PIR1, KDX1, APE2, NNR2, MCR1, SDH1, MRP8, RRN3,
SSH4, SBA1, YKL111C, GFA1, APE1, YPF1, CWP1, YJU3, MBR1, MIF2, SMY1, PSG1, YET1, MNR2, MDM35, ASK1, SFK1, SPC42, NFU1, UGP1, YKL033W-A, SWD2, PUT3, UFD4, CAP1,
SFT1, MRP17, MEH1, FPT1, YKR012C, YPT52, HEL1, ALY1, UTH1, YKR047W, NAP1, FMP46, TRK2, KTR2, TFA2, LAS1, PAM17, GPT2, YKR070W, DRE2, MSA2, NUP133, SRL3, BAS1, FLO10,
VBA5, YLL067C, AYT1, GTT2, HSU1, JLP1, YCT1, YLL053C, AQY2, UBI4, IRC19, YLL032C, GPI13, ISA1, SSA2, HIF1, YLL020C, COX17, RTT109, DNM1, NSE1, LOT6, PML1, IZH3, AAT2,
YLR031W, RAD5, MLH2, NFG1, TRX1, STU2, YLR046C, SPT8, ERG3, MNL2, MEF1, SRL2, HRT3, CHA4, ICT1, MIM2, ERG27, CDC45, SEN2, REA1, REX3, AHP1, YLR124W, YLR126C, USB1,
TIS11, DPH6, SPE4, GID11, ASP3-1, YLR162W, CBF5, YLR177W, TOS4, YLR184W, ATG26, HCR1, NMT1, PBA1, YKE2, FRE1, CPR6, COA4, MSC3, YLR225C, ADY4, YLR230W, CSC1, GPN3, YLR252W,
HAP1, YLR257W, GSY2, TMA7, RPS28B, PDR8, BOP2, DCS1, YLR282C, PUT7, YLR287C, MEC3, SEC72, YLR294C, YLR302C, STT4, YLR311C, ATG39, MRPL15, YLR317W, BUD6, YLR345W, DIC1, ATG33, VPS38,
YLR374C, YLR379W, REH1, BLS1, CTR3, INA1, VPS36, CDC73, YLR428C, YLR444C, GMC2, VMA6, SST2, YLR460C, PAU4, YLR463C, YRF1-4, YRF1-5, PGA3, GTR1, ATR1, DAT1, CTK3, CAC2, PRE8,
TUB1, HMG1, ERV41, SMA2, SML1, CMP2, CYB2, RSE1, RRN11, CAT2, YMD8, CGI121, AMD1, RAD52, TSA1, PPZ1, UBX2, RAD33, MIN4, YAP1, YML003W, YPT7, MIX17, FMS1, TAP42,
EIS1, YMR031W-A, RCH1, MIH1, FAR3, STV1, RNA14, MOT3, IRC21, ISF1, SNO1, MTG1, ATP25, MUB1, LAF1, EUC1, FOL3, SPC24, EPO1, STO1, POM152, RIM11, SIP5, FDO1, LDO45,
RIM13, MRPS8, EAR1, DDR48, PAI3, GCV2, SGS1, PFK2, FSH2, ORA1, MTF1, RPS10B, PEP5, FUS2, RNH1, FAA4, GAD1, MLO1, YMR253C, YMR254C, TPS3, ZDS1, BUL1, NGL2, LCB1,
LIP1, ADE4, UBP15, YMR315W, FET4, ERR3, YNL337W, SNO2, SNZ2, THI12, RPD3, KRE1, VNX1, PFS2, PHA2, RFA2, MRPS18, BXI1, MSB3, MRPL10, BOR1, GOR1, TOF1, LYP1, PIK1,
IST1, POL2, NRD1, NAR1, YTP1, YNL235C, BNI4, PDR16, SQS1, ALG9, PEX17, MER1, YNL208W, UBP10, MRPL19, YNL184C, NPR1, TDA7, APC1, YGP1, NSG2, YNL140C, YNL134C, NRK1, TEP1,
FAR11, ESBP6, NAF1, MRP35, NCS2, DMA2, YNL115C, YAF9, INP52, LEU4, POL1, PHO23, RPS7B, APP1, TCB2, PMS1, LAT1, RPL16B, ARP5, MSG5, ALG11, LAP2, YIP3, NCE103, YNL028W,
SAM50, FAP1, YNL018C, PUB1, PBI2, SPO1, PYP1, LST8, MRP7, CIT1, LRO1, CSE2, URK1, ARE2, YNR025C, ALG12, SSK2, PPG1, EGO4, AGA1, MSO1, LYS9, ESF2, HOL1, BIO3,
YNR066C, BSC5, AIF1, AAD15, YOL162W, YOL159C-A, IMA2, HPF1, ZPS1, GRE2, YOL150C, DCP1, HRT1, SMF1, RPS19A, SKM1, INO4, YOL106W, WSC3, ITR2, SDD3, SPO21, MPD2, MHF1, PHM7,
BRX1, DSC2, INP54, MET22, CRT10, GPD2, DDR2, RRT8, LDS2, RPP2A, OPI10, TAT2, ESC8, CMK2, PLB3, SGT2, YOR013W, ERP4, ROD1, CIN5, IRC23, DBP5, TMC1, YOR053W, SGT1,
ASE1, CKA2, ALG8, VPS5, NRT1, DIA2, TCB1, YVC1, YOR105W, TFC7, CIM1, PFY1, LEO1, ADE2, SIA1, RPB2, PUP1, MTR10, YRR1, DCS2, MED4, IES4, YOR200W, HIS3, RET1,
PTP2, STE4, SPR2, STE13, RCN2, MCT1, ODC2, ISU2, WTM2, WTM1, MKK1, IRC13, DFR1, YOR238W, ABP140, CLP1, CDC31, PAC1, TPO4, YOR277C, FSH3, YOR283W, RRP36, SNF2, RAX1,
RRG7, MCH5, SLY41, YOR309C, YOR325W, PDR10, SCD5, YOR331C, YOR333C, MRS2, RPA190, TYE7, MEK1, TFB6, SOG2, GDS1, CIR2, PRE10, PIP2, RAD17, RPS12, ALD4, FIT2, FIT3, YPL278C,
YPL277C, ATP15, KAR9, DIP5, YPL264C, CUB1, YAH1, ATG41, GAL4, SRP68, HSP82, SUI3, USV1, SAR1, CBP3, THI6, TPK2, OXR1, APL5, UIP4, SPT14, OYE3, MRX4, ATG29, AIM44,
PEP4, RRD2, POC4, UME1, GIP3, TAF14, HHO1, SPC29, TFB2, YPL102C, ATG21, MSY1, GLR1, RPS6A, YPL088W, GCR1, UBP16, YPL071C, TIM50, MFM1, SUR1, LCL1, LEE1, KTR6, ARL3,
ISM1, YPL039W, YFS1, TRM44, ERG10, RMI1, ECM23, ULP1, IRC15, ULA1, YPR003C, REC8, YPR015C, MCM4, EAF3, YME1, CSR2, VMA13, TIP41, TAH18, ATG11, SMK1, SEC8, YPR059C, JID1,
YPR063C, ROX1, YPR077C, YPR092W, ASR1, YPR096C, RPL11A, FHL1, YTH1, DBF20, ALE2, RGC1, ANT1, RPS23B, TAZ1, KAR3, YPR142C, YPR146C, URN1, PIN3, GPH1, MET16, NUT2, BSP1, YPR172W,
PRP4, GDB1, QCR2, ARR2, Q0010, Q0143, BDH1, PEX22, BOL3, YAL042C-A, CDC19, PRP45, SNC1, SAW1, FUN30, DEP1, CYS3, SSA1, VPS8, TFC3, RFA1, PAU7, UIP3, DFP2, YAR030C,
YAT1, YAR062W, YAR068W, SRO77, ECM21, ROX3, HOI1, CDC27, NUP170, SSA3, YBL071C, UBP13, KIP1, SHP1, YBL053W, ECM13, PRE7, RIB1, HEK2, PET9, RRN10, PIM1, HAP3, RRN6, SCT1,
UGA2, DSF2, FLR1, GRX7, ETR1, RPL4A, EDS1, CSG2, CHS2, ATP3, GIP1, REG2, TIP1, ALG14, PFF1, UBC4, YBR085C-A, IST2, RFC5, TOK1, DPB11, SIP4, EXO70, APQ13, ARG2,
YJL068C, MPM1, LOG1, PEP8, MTR4, CHM7, SDH9, GYP6, SNX4, TAD2, HCA4, YPL276W, FDH2, YCL019W, YCL075W, YDR034C-C, YDR098C-A, CSH1, YDR316W-B, YDR316W-A, LYS20, YGR038C-A, YGR027W-A, YHL009W-A, YJR028W,
YLR157C-B, YLR157C-A, YLR227W-B, YLR256W-A, YLR410W-A, ERI1, YML040W, YNL284C-A, YNL284C-B, YOL103W-B, YOL103W-A, YOR142W-B, YPL257W-A, YPL257W-B, YPR137C-B, YBL005W-A, YBL101W-A, YBL101W-B, YDR210C-D, YDR261C-D, YJR029W, YML045W-A, YMR050C, YPR158W-B, YKR035C,
YLL047W, YLL044W, YLR154W-A

Microarray analysis - WT vs TF Deletion (indirect evidence; Salin 2008, PMID 18627600). Strain BY4742. Condition: Grown in YPD medium at 30 ºC to and A600 of 0.5. Transcription factor gene deletion. Genes positively regulated (2118):
YAL066W, YAL065C, YAL064W-B, YBR089W, YBR090C, PHO3, PHO5, PBY1, RXT2, YBR096W, VPS15, EXO84, VID24, ALG1, LYS2, MRPL36, YBR124W, PTC4, VMA2, OPY1, AGP2, CKS1, ATG42, MAK5, MRPS9,
APD1, SLI15, AMN1, TYR1, POP7, SMY2, YBR178W, FZO1, DTR1, RPS6B, YPC1, YBR184W, GDT1, YBR190W, RPL21A, MED8, AIM4, MSI1, YBR197C, MCM7, LDH1, KTR3, FTH1, AME1, MET8,
HPC2, YBP1, ATG12, YBR220C, PDB1, PCS60, YBR224W, MCX1, DAD3, ARC40, VHC1, ABD1, AAG1, THI2, YBR242W, ALG7, SPO23, DUT1, SRB6, POP4, SHG1, TAE1, TSC10, SDH8, EFM2,
UBX7, CHK1, PPS1, DPB3, DUG2, SSH1, YBR284W, APM3, SNF5, SUL1, PCA1, PHO89, MAL33, YBR300C, VBA3, HMLALPHA2, HMLALPHA1, YCL065W, KRR1, MIC10, SPB1, APA1, POF1, GLK1, GID7,
SRO9, STE50, FUS1, FRM2, KCC4, LEU2, BUD3, STP22, YCL002C, YCP4, SAT4, PGK1, RBP95, MAK32, YCR022C, SLM5, PMP1, FEN2, SYP1, ELO2, RRP43, PHO87, MATALPHA1, TAF2, RRT12,
BUD23, ARE1, ACL1, RSC6, CTR86, PWP2, YIH1, TAH1, YCR064C, RAD18, ATG15, CPR4, RSA4, SSK22, SOL2, TRX3, CSM1, YCR087C-A, MSH3, CDC39, EMA35, YCR101C, YCR102C, RDS1, HXT15,
LRG1, AIM6, PTP1, YDL228C, HO, SHS1, WHI4, HBT1, NOP6, NHP2, RTN2, TRM8, GGC1, RPL35A, UFD2, YDL185C-A, VMA1, RPL41A, MRX19, GID12, DLD1, GLT1, UGA3, NRP1, FAP7,
DMO2, CMR1, CLB3, MSH5, NOP14, RPN5, LDB17, COP1, BPL1, ARF2, RPL35B, RPP1B, VCX1, CDC48, SNA4, HEM25, CYK3, NUP84, QRI1, DUN1, RPN6, NUR1, YDL086W, RPS16B, RPL13A,
RPP1A, MDH3, RPL31A, BRE1, YET3, YDL068W, UBC9, SYO1, RPS29B, TSR1, PBP4, SLC1, KNH1, NPC2, MRP10, FAD1, PRP11, SIR2, YDL041W, BSC1, PUS9, GPR1, YDL032W, DBP10, PRP9,
MPS1, MRX9, OSH2, TSC13, YDL009C, RPT2, MCD1, RMD1, NTH1, RAD57, SOK1, YDR010C, RPL4B, DAD1, SES1, RPS11A, REG1, LYS14, EHD3, ENA2, BAP3, DBF4, CDC34, EMC10, UBC5,
MAK21, YDR061W, LCB2, AIM7, RRG1, OCA6, DOS2, DOA4, PPH3, PDC2, RRP8, SLU7, RLI1, YDR094W, MSH6, ARX1, ARP10, TRS85, ALT2, PDS1, TRM1, YDR124W, FIN1, VPS61, RGP1,
MTQ2, MKC7, YDR149C, NUM1, GIR2, RPA14, HOM2, ACL4, SEC1, TRM82, TAF10, HMO1, CSN9, SCC2, ATC1, SLY1, YDR193W, CAB5, COQ4, EBS1, MSS4, GCD6, UPC2, AHA1, ADR1,
HTB1, HTA1, PCF11, LYS4, MRPL7, SEC26, SNU56, AMD2, PRP28, PEX5, MNN10, TRS23, VHS1, YDR248C, YDR250C, YDR262W, HEL2, CCC2, PMP3, RNH202, PHM6, DPP1, MGP12, NSE3, YDR290W,
HDA2, SUR2, CFT1, GPI11, RSC3, HNT2, SUM1, HIM1, MCM21, SWA2, DAD4, MRPL35, PEP7, UTP4, YCG1, UBX5, GPI8, MSN5, MRX8, HXT6, SVF1, YPQ2, TRP4, YDR355C, ESF1,
MOR1, YPR1, FRQ1, BCS1, ARO10, NKP1, EFT2, SAC7, UBA2, IAT4, HPT1, URH1, RPB7, PDR15, ADE8, RRP17, YDR413C, ERD1, RPL12B, HKR1, ARO80, CAD1, BNA7, CYM1, APT2,
SSN2, YDR445C, ECM11, RPS17B, PPN1, GUK1, YDR455C, TOM1, SPP41, RMT2, PKH3, TLG1, RPL27B, TRS31, PEX29, PHO8, VPS72, VPS3, ITR1, LCD1, SAM2, EUG1, YDR521W, AGE1, YDR526C,
HLR1, QCR7, PAD1, PAU10, YEL075W-A, YEL073C, YEL067C, HAT2, POL5, RPL12A, AFG1, RML2, TCA17, GLY1, IES6, GDA1, UTR2, UTR5, SPF1, RIP1, URA3, MMS21, EAF5, NPP2, YEA6,
YEA4, MNN1, NOP16, NUG1, SEC3, PRP22, BIM1, SPC25, ISC1, SRB4, GCD11, CHO1, SMB1, CHZ1, YPT31, FIR1, ZRG8, YER034W, PHM8, YEN1, ACA1, TPA1, JHD1, HOM3, FCY2,
RPL34A, FCY21, FCY22, THO1, VTC1, ALD5, YOS1, PTP3, YER076C, ICP55, AIM9, UTP7, GET2, LDM1, AIM10, TRP2, TSC11, SHC1, PRS2, MAM1, GLE2, SPR6, RPL23B, SHO1, AVT6,
YER119C-A, SCS2, DSE1, RSP5, NSA2, LCP5, VFA1, RTR1, EMP65, MAG1, LSM5, YER152C, PET122, MYG1, GCG1, CHD1, BCK2, BRR2, DMC1, ISC10, FMP10, YER186C, YER188W, YER189W, YFL064C,
AAD16, AGP3, DAK2, YFL051C, RGD2, FMP32, LAM5, ACT1, EPL1, FRS2, GAT1, MDJ1, HSP12, WWM1, CDC4, SEC4, SPB4, LOC1, YPI1, RPN11, UBP6, DCV1, CDC14, RPL29, PHO4,
YFR035C, RSC8, IRC5, DUG1, PRE4, RET2, HXK1, YFR054C, IRC7, COS12, MNT2, ADH4, ZRT1, FZF1, ZIP2, RAI1, DOC1, YGL239C, CSE1, HAP2, ADE57, EMC4, YGL230C, SAP4, EDC1,
NCS6, YPT32, MIG2, POX1, ARO8, MCM6, EMP24, MDS3, GCN1, IME4, CDC55, RPS26A, COX4, TPN1, YGL185C, YGL182C, MPT5, YGL176C, HUR1, CUP2, YGL165C, SUT1, AIM14, YGL159W, AMS1,
PEX14, INO80, ARO2, RPL9A, RRT6, YGL140C, FLC3, YGL138C, PCL10, ITC1, SNT2, SCS3, MET13, RPS2, NAB2, PRP43, YGL109W, YGL108C, RMD9, YGK1, TOS8, VPS45, LIF1, YGL081W, KXD1,
RPL7A, YGL074C, AFT1, ALG2, PUS2, OLE1, RIM8, RNA15, YGL041C, HEM2, OCH1, VIR1, HOP2, CGR1, SCW11, TRP5, PGD1, ALK1, GET1, CKB1, ATE1, PUF4, MPO1, PMA1, COG7,
RPN14, CDH1, ERP6, ERG26, CUL3, ECT1, YGR016W, YGR025W, RPS25A, POP6, GSC2, TIM21, RPL26B, YGR035C, ACB1, YGR045C, SCM4, YGR051C, MCO32, MUP1, PEF1, SPR3, ADE6, SPT4, VHT1,
GID10, YGR067C, YGR073C, YGR079W, SLX9, TOM20, PIL1, CTT1, UTP22, DBF2, VAS1, RRP46, TPC1, ASK10, VMA21, VOA1, YGR107W, CLB1, CLB6, YGR111W, SPT6, YGR117C, NUP57, PPT1, VSB1,
YGR127W, UTP8, YGR130C, CBF2, VPS62, BTN2, THI4, ENP2, NAT2, RPL24B, CCM1, NSR1, TIF4631, CLC1, PUS6, YIP1, RBG2, CBP4, YGR176W, ATF2, PBP1, TIM13, YGR182C, QCR9, TYS1,
TFG1, HGH1, YGR190C, PDX1, ELP2, TDA10, SER2, YGR210C, ZPR1, SLI1, GPI1, CCH1, CRM1, SMI1, PHO81, YGR237C, YAP1802, YGR242W, NOP19, GCN5, ENO1, RAD2, BUD32, YGR265W, YGR266W,
EFG1, YGR272C, SCW4, PXR1, BGL2, UPA1, ZUO1, YGR293C, PAU12, YHL050C, PXP3, ARN1, CBP2, VMR1, SBP1, GUT1, OCA5, RIM101, YHL026C, SNF6, RIM4, NPR3, SPO11, AIM17, DUR3,
PRS3, ETP1, YHL008C, SHU1, YHL005C, RPL14B, ERG11, TDA3, RPL27A, DIA4, VPS29, ARD1, YSC84, YSC83, ARG4, DED81, YHR020W, RPS27B, MAS2, DAP2, RRM3, ERC1, BCD1, DOG1, DDE1,
INM1, SMF2, CIC1, YHR054C, RPP1, PAN5, RRP3, SSF1, TRM5, ERG7, NOP10, IRE1, SAE3, LRP1, KSP1, SAM35, RTC3, RPF1, GAR1, HXT1, YHR095W, TRA1, GEP4, YPT35, GGA2,
APE4, TOM71, ORC6, MSH1, NDT80, FUR1, IGO2, ARO9, YHR138C, SPS100, RPC10, DCD1, CRP1, IMP3, SKG6, PEX28, RTT107, LAM1, SOL3, MTG2, DBP8, NMD3, ROF1, SVP26, SSP1,
PTH1, CTF8, MDM31, UTP9, RIX1, AIM18, AIM46, MNL1, SCH9, SKN7, BAT1, CRG1, YHR212C, YHR214W, YHR214W-A, PHO12, IMD2, PAU14, YIL174W, CSS1, BNR1, COA1, GUT2, MLP2, SLN1,
ATG32, PAN6, ASG1, RRT14, STH1, KGD1, SIM1, QDR2, PRM5, HIS5, HPM1, SEC24, YIL108W, YIL102C, XBP1, SGA1, LYS12, YIL092W, ICE2, KTR7, AIR1, RPN2, SER33, SPO22, HOP1,
PCI8, MAM33, RPS24B, SEC6, ARC15, SNP1, YIL059C, GPP1, PCL7, SYG1, AGE2, CBR1, PKP1, TED1, CST6, YIL028W, ATG45, RPL2B, BAR1, FAA3, URM1, YIA6, EPS1, BET1, MPH1,
DSN1, GAT4, VLD1, YIR016W, FLO11, YIR020C, MRS1, SEC11, MND2, YVH1, DAL4, MGA2, LYS1, HYR1, YPS6, PAU15, IMA5, YJL213W, OPT1, PEX2, RCY1, YJL202C, MBB1, RPS22A, ATP12,
RPL17B, SWI3, YJL175W, SET2, HAL5, YJL163C, HSP150, FAR1, YJL156W-A, INO1, RPA34, ROQ1, TIM17, YAK1, TIF2, MRS3, URA2, YJL127W-A, NIT2, LSM1, ALB1, YJL120W, NCA3, ASF1, YJL107C,
IME2, RRN7, YJL022W, TPH3, YJL015C, CCT3, RPC17, NOP9, YJL007C, SYS1, AVT1, SUI2, CAL4, YJR015W, GEA1, RAV1, NUP85, BFA1, KCH1, HIT1, CDC8, CBF1, NTA1, RPA12, YAE1,
LIA1, YJR079W, ACF4, STE18, EMC2, BIR1, FIP1, RPL43B, YJR096W, SOD1, ECM27, YJR114W, YJR115W, RPS5, YJR124C, ENT3, VPS70, EFM3, MNS1, TIM8, MET5, IML1, IPA1, MGM101, RPS4A,
YJR146W, HMS2, DAL5, AAD10, YJR157W, COS5, YKL225W, FRE2, DOA1, TRP3, PTK1, PEX1, YKT6, MIA40, ACP1, MTR2, ASH1, PRS1, COY1, YKL177W, ZRT3, TPO5, SNU114, EBP2, MRPL38,
TPK3, YKL165C-A, KDX1, SRP102, YKL153W, NNR2, YKL147C, RPT1, RPC25, LTV1, CTK1, CMC1, RMA1, YKL131W, YKL123W, DGR2, VPH2, PRR1, YKL115C, SLD2, AAT1, SEG2, UTP11, MTC2, CWP1,
YKL091C, CYT2, SRX1, MDH1, HOT13, RRP14, TEF4, DHR2, STB6, YKL069W, NUP100, MNR2, NUP120, TMA19, DEF1, MMO1, PHD1, SPC42, PTM1, RGT1, AIM26, TCD2, GPX1, PAN3, CDC16,
SPT23, UFD4, SFT1, MRP17, PAP1, MRPL13, FOX2, TOF2, PRY2, YKR018C, DBP7, RPC37, SPO14, YKR032W, CAF4, KAE1, GAP1, YKR040C, PLN1, TRK2, HFL1, TRM2, RPS21A, UTP30, PAM17,
DRE2, HBS1, PXL1, SRP40, MLP1, PCK1, UBP11, FLO10, GEX2, AYT1, GTT2, YLL056C, YCT1, YLL054C, FRE6, RPL8B, VPS13, UBI4, YLL037W, GRC3, RIX7, RRT7, FRA1, ISA1, SPA2,
EMC6, YEH1, PSR1, LMO1, MMM1, SFI1, CMS1, NSE1, PAM18, RLP24, PML1, MEU1, POM34, RSC58, SMF3, YLR036C, PAU23, NFG1, MLO50, FCF2, IES3, NRS1, SPT8, REX2, FRS1,
BMT6, PER33, SND2, SPC3, PET309, FYV7, MEF1, RGR1, RFU1, BUD20, YLR076C, EMP46, GAL2, EMP70, RAX2, SMC4, GEP5, NYV1, KIN2, HRT3, CHA4, APC9, YLR108C, YLR111W, HOG1,
MSL5, SRN2, YPS3, YLR122C, YLR124W, YLR126C, DCN1, DIP2, ZRT2, CKI1, NHA1, RRN5, PUT1, ACF2, SPE4, YLR149C-A, PCD1, YLR152C, RNH203, YLR156W, YLR161W, MAS1, UPS2, DPH5, IDP2,
CBF5, YLR177W, TFS1, SAM1, VTA1, SWI6, TOS4, EMG1, ATG26, MMR1, HCR1, UPS1, PWP1, NOP56, YLR198C, YKE2, COQ9, HMX1, SEC13, CLB4, TUB4, CRR1, COA4, CCC1, RSA3,
UTP13, IFH1, UCC1, ADY4, BNA5, EST1, YLR236C, THI7, VPS34, CSC1, RCK2, YEF3, SYM1, CQD2, YLR257W, LCB5, VPS63, YPT6, TMA7, RPS28B, NEJ1, SEC22, YLR279W, RSO55, YLR282C,
PUT7, NNT1, GCD7, GSP1, ATP14, YLR297W, YHC1, ECM38, EXG1, ACO1, STT4, IMH1, YLR311C, CDC3, TAD3, YLR317W, VPS65, PEX30, TMA10, NMA1, RPS25B, YLR334C, NUP2, RPP0, SPO77,
GAS2, CIS1, KAP95, YLR349W, LUG1, BUD8, ILV5, ADE13, DCR2, YLR363W-A, GRX8, YLR365W, YLR366W, SMC6, SWC7, VAC14, REH1, CST9, AFG2, SKI2, BDF1, YLR402W, DUS4, GAG1, BLS1,
INA1, URA4, MAG2, IMD3, CNA1, CAR2, RPS1A, SIR3, VMA6, FPR4, YML133C, ERO1, MSC1, RSC9, ERG13, PGA3, YML122C, NDI1, YML116W-A, YML108W, UTP14, RPM2, UFO1, ALO1, YML082W,
TDA9, DUS1, HMG1, RPL6A, TCB3, POB3, ORC1, MFT1, OGG1, CMP2, YML047W-A, RRN11, LFT1, CGI121, AMD1, YOX1, RPS17A, PSP2, PPZ1, TAF11, TRM9, UBX2, ERV25, SPT5, YML009W-B,
ERG6, MIN4, YAP1, GIS4, VRL1, AIM34, PLB2, ANY1, HXT2, CLU1, SEC59, BUD22, ERG5, STB4, FMS1, MSS1, CSI1, PEX12, EIS1, HOF1, ARP9, IMP2, ARA2, ARG80, ERB1,
YMR052C-A, STB2, RIM9, KAR5, UBX4, ABF2, IRC21, SDD2, RCO1, YMR075C-A, SEC14, NAM7, PDL32, VBA1, YTA12, YMR090W, UTP15, SNZ1, SRT1, MED11, ASC1, ADE17, NCW1, PKR1, STO1,
DLT1, SAS2, ECM16, POM152, RRB1, RPL13B, FDO1, NDE1, TIF34, NUP53, RIM13, MME1, YMR173W-A, SIP18, CTL1, HSC82, YMR196W, VTI1, CLN1, RAD14, ERG2, INP1, PFK2, HFA1, MGL2,
EFR3, CEF1, GAS3, SKY1, GUA1, FSH2, MRPL44, ORA1, RPS10B, PEP5, BCH1, YHM2, RPL20A, COA6, RKR1, GTO3, YMR253C, YMR254C, COX7, ROY1, TIF11, YMR262W, PPA2, URA10, BUL1,
DSK2, PRM15, AEP2, NGL2, ABZ2, HAS1, JNM1, LIP1, ADE4, YMR304C-A, GAS1, UPA2, ELP6, YMR317W, ADH6, ERR3, SNO2, THI12, AAD14, PEX6, EGT2, LEM3, EMW1, ZIM17, KRI1,
RPS19B, TOS6, CLA4, MON2, PUS4, RFC3, SEC21, ERG24, PRM1, TOF1, BNI1, BSC4, LYP1, YIF1, ATX1, DSL1, FOL1, GIS2, TEX1, MRPL17, RPA49, CRS1, CWC25, SLA2, ATG2,
LAP3, YNL235C, CSL4, JJJ1, SQS1, ATG4, POP1, MGS1, PPN2, RAP1, SSB2, RIO2, SPS19, YNL198C, WHI3, YNL194C, DUG3, YNL190W, SRP1, SWT21, UBP10, YNL184C, IPI3, MDG1, APC1,
PSD1, BNI5, IGO1, CUZ1, RPC31, YNL150W, PGA2, YNL143C, MEP2, AAH1, NAM9, CPT1, MRP35, RPC19, CYB5, NOP15, YNL105W, POL1, RPS7B, YNL095C, NST1, TCB2, SWS2, RPL16B, SUN4,
GCD10, ARP5, YNL058C, POR1, COX5A, SLM2, YNL046W, YIP3, YNL043C, YNL040W, SIW14, HHT2, KTR5, SAM50, SSN8, SPO1, PYP1, RLP7, DOM34, RPC34, ATG3, PRP2, PHO91, SMM1, ACC1,
TIM23, RCF2, SEC12, CPR8, SOL1, RSM19, DBP6, TRM112, LYS9, NOG2, ESF2, HOL1, BIO5, FRE4, YNR065C, YNR066C, DSE4, YNR068C, MAN2, COS10, YOL166C, YOL160W, YOL153C, PSF3, ARG8,
GAS4, MDH2, TRM13, TRM11, HRP1, RPS19A, RPL18A, MCH4, MSN1, PAP2, PTH4, INO4, YOL106W, NDJ1, IZH4, COQ3, TRM10, ATG34, REX4, ATP19, SDH5, NUF2, INP54, CRT10, ARG1,
THI20, SPE2, GSH2, PSK2, NTG2, NGL1, NOP12, PRE6, SIL1, LAG2, TSR4, TOS7, YOL014W, HRD1, HTZ1, RCL1, CSI2, TOP1, IZH2, ALG6, UTP23, TSR3, YOR013W, YOR015W, ERP4,
PET127, SFM1, HST3, STI1, DFG16, EXO1, HIR2, GLO4, CUE5, RAT1, ETT1, YOR053W, NOB1, LPL1, SLD7, CKA2, CYT1, MSA1, GYP1, SKI7, BUD21, DIA2, OST3, TCB1, CMR2,
ARF3, RKI1, RAS1, LEU9, INP53, YOR111W, AZF1, CIM1, TRS33, RPT5, GCY1, UBP2, YOR131C, EFT1, IDH2, SIA1, ARP8, THI80, PNO1, ATG40, PDR5, SLP1, ISN1, DDP1, SEY1,
YOR169C, YOR170W, YRM1, MED4, HEM15, TUF1, MSB1, PEX27, TOA1, SLK19, MCA1, BFR1, GEP3, NOC2, PTP2, NPT1, MCT1, RPB8, YOR225W, HER1, WTM2, IRC13, DFR1, ABP140, YOR248W,
APC5, TUM1, TMA16, RPT4, DSE3, PNT1, FSF1, CAF20, HEM4, PLP2, YOR282W, RDL2, MPD1, YOR292C, RPS10A, RRS1, MUM3, CPA1, ISW2, BIL1, YOR309C, NOP58, SPS4, SFG1, COT1,
GNT1, LDB19, FRT1, YOR331C, RPA43, YOR342C, PUT4, CIN1, CIR2, SNX3, YOR364W, YOR365C, YOR376W, FRE5, YOR385W, PHR1, FDH1, ERR1, SAM3, ATP15, KAR9, DIM1, KEL3, CLN2, HFI1,
RPL36B, YPL245W, SRP68, IQG1, YPL238C, SSO1, FAS2, CET1, ALG5, NEW1, RPL1A, PCL8, BMS1, LEA1, NIP7, TYW1, AFT2, CSM4, ETL1, RPL7B, RSA1, MF(ALPHA)1, YPL185W, MRN1, RTT10,
TCO89, PPQ1, CUP9, SPT14, COX10, SET6, SVS1, CDC60, AIM44, TGS1, YPL150W, PXA1, NOP53, KES1, POC4, FRK1, GIP3, YPL136W, COX11, RPL5, SPO19, NAN1, RNY1, MRP51, IDI1,
YPL114W, CAR1, ELP4, INA17, SEC62, NOG1, ELP3, SEC16, SEN54, RPS9A, RPL21B, GPI2, GCR1, HTC1, CWC27, ALD6, GRX5, PDR12, LCL1, LEE1, MNN9, DIG1, VPS16, NOP4, ISM1,
YPL039W, PMA2, SRL4, SVL3, PHO85, ERG10, MET12, RAD1, CTF19, SWI1, CIP1, MRPS16, RRP12, TFC8, LSP1, AIM45, HAL1, ICL2, HAA1, RPA135, YPR015C, MCM4, EAF3, ATH1, YPR027C,
APL4, NTO1, HTS1, ARP7, GLN1, PUF2, YPR050C, MAK3, YPR053C, SEC8, YPR059C, FCY1, UBA3, ISA2, HOS1, SPE3, NOT5, YPR078C, SRP54, RDS3, MRPL51, RPL11A, PRE2, COG4, ISR1,
RPN7, DBF20, PIS1, ALE2, YPR123C, YLH47, YPR126C, ANT1, SCD6, YPR130C, NAT3, TOM5, RRP9, MEP3, LOA1, TAZ1, KAR3, RRP15, NOC4, NCE102, YPR150W, TDA6, CUR1, KRE6, TIF3,
MRP2, JIP5, BSP1, YPR172W, VPS4, SEC23, DPM1, RPO26, RPC82, AQY1, HPA2, OPT2, YPR195C, SGE1, YPR202W, Q0010, Q0032, COX1, AI1, AI2, AI3, AI4, AI5_ALPHA, ATP8, ATP6,
COB, BI3, BI4, OLI1, VAR1, Q0142, SCEI, Q0182, Q0255, COX3, Q0297, ECM1, CNE1, YAL056C-A, SPC72, BOL3, YAL045C, BOL1, PTA1, FUN12, YAL034C-B, MTW1, GIP4, MYO4, SAW1,
MAK16, LTE1, FUN14, NUP60, ERP1, BUD14, DFP1, KTD1, YAT1, YAR053W, YAR060C, PHO11, YAR075W, YBL108W, YBL107W-A, SEA4, RTG3, BNA4, YBL096C, RPL23A, YBL081W, PET112, SSA3, AAR2, KTI11,
AST1, PRS4, YBL065W, PRX1, KIP1, YBL062W, YEL1, IAI11, PTH2, TOD6, SAS3, SEC17, COR1, ERD2, URA7, MRPL16, APL3, YBL028C, RPL19B, APN2, POP8, PEP1, FUS3, ACH1, FMT1,
YBL012C, ALK2, HIR1, UTP20, HTA2, HTB2, NTH2, RER2, COQ1, GPI18, FLR1, HHF1, HHT1, IPP1, YBR012C, YBR013C, MNN2, KAP104, GAL7, GAL10, GAL1, POA1, YBR027C, YPK3, EDS1,
FIG1, QDR3, ZTA1, FMP23, RPS11B, REG2, YBR053C, PRP6, YBR064W, ECM2, TIP1, TAT1, HSP26, PFF1, RPG1, MIS1, AAC3, GWT1, EXO70, ALY2, TAX4, ARP4, NET1, UTP18, YJL067W,
ZAP1, TIM54, MTR4, SDH9, YJL043W, MAD2, VPS53, YLL017W, YBR219C, YCL075W, YDR034C-C, YDR098C-A, YEL076C, YER137C-A, YGR038C-A, YGR038C-B, YGR109W-A, YHL009W-A, YIL171W, YIL080W, YLR157C-A, YLR256W-A, ERI1, YMR045C, YNL284C-A,
YNL284C-B, YOL103W-A, YOR142W-A, YOR343W-A, YRF1-8, YBR012W-A, AAP1, YBR012W-B, YCL020W, YDR261W-A, YHR214C-B, YLR410W-B, YMR046C, YMR050C, YMR051C, YIL082W, YLR154W-A, YLR434C

Microarray analysis - WT vs TF Deletion (indirect evidence; Salin 2008, PMID 18627600). Strain BY4742. Condition: Grown in YPD medium at 30 ºC to and A600 of 0.5. Sodium selenite (1 mM) treatment for 40 min. Transcription factor gene deletion. Genes negatively regulated (1907):
YAL066W, TDA8, YBR089W, YBR090C, TIM12, PHO5, MMS4, EXO84, YBR103C-A, SND3, AIM3, ALG1, YSA1, CYC8, RAD16, PTC4, OPY1, SHE3, AGP2, YBR134W, MEC1, BMT2, MAK5, SUP45, ADH5,
